Pathway figure: Commonly and Specifically Activated Defense Responses in Maize Disease Lesion Mimic Mutants Revealed by Integrated Transcriptomics and Metabolomics Analysis
Paper: Commonly and Specifically Activated Defense Responses in Maize Disease Lesion Mimic Mutants Revealed by Integrated Transcriptomics and Metabolomics Analysis. Xiaohuan Mu, et al. Front Plant Sci. 2021;12:638792. PMC8165315, F5

Caption: Integrated transcriptomics and metabolomics analysis of lignin and flavonoid biosynthesis. (A) Genes and metabolites involved in lignin biosynthetic pathway in the comparisons of Le4, Les10, and Les17 mutants and their respective wild type (WT). (B) Genes and metabolites involved in flavonoid biosynthetic pathway in the comparisons of Le4, Les10, and Les17 mutants and their respective WT. For (A,B), the different rows of each heatmap represent the different homolog genes for each enzyme, with each column representing different genotypes and different colors indicating different gene expression levels. The number below each metabolite is the log2 (fold change) value of it. Red text highlights the compounds belonging to isoflavone. The detailed information of genes and metabolites involved in lignin and flavonoid biosynthesis are available in –, respectively. Double arrows in sequence represent omitted metabolites and genes. nd, not detected. CAD, Cinnamyl Alcohol Dehydrogenase; CCR, Cinnamoyl-Coenzyme A Reductase; C3H, Cinnamate 3-Hydroxylase; C4H, Cinnamate 4-Hydroxylase; CHS, Chalcone Synthase; CHI, Chalcone Isomerase; 4CL, 4-Coumarate:Coenzyme A Ligase; CCoAOMT, Caffeoyl-Coenzyme A O-Methyltransferase; COMT, Caffeic Acid O-Methyltransferase; CSE, Caffeoyl Shikimate Esterase; DFR, Dihydroflavonol 4-Reductase; DH, Dehydrogenase; FLS, Flavonol Synthase; FNS, Flavone Synthase; F3H, Flavanone 3-Hydroxylase; F3’H, Flavanoid 3’-Hydroxylase; F4’OMT, Flavonoid 4’-O-Methyltransferase; F5H, Ferulate 5-Hydroxylase; HCT, Hydroxycinnamoyl Coenzyme A:Shikimate Hydroxycinnamoyl Transferase; LAC, Laccase; PAL, Phenylalanine Ammonia Lyase; P2’GT, UDP-Glucose:Phloretin 2’-O-Glucosyltransferase.
